EC 1.15.1.1: superoxide dismutase (BRENDA) (part 13 of 36)
Reaction: 2 superoxide + 2 H+ = O2 + H2O2

Inhibitors (-) (continued):
- H2O2 (Fe-SOD); Nuphar lutea, Arthrospira platensis, Pseudomonas putida, Methanobacterium bryantii, Photobacterium damselae subsp. piscicida [Salin 1982, Lumsden 1976, Yamakura 1976, Kirby 1981, Barnes 1999]
- H2O2 (H2O2 does not show significant inhibition of the SOD activity in cell-free extracts prepared from cells grown in Mn-rich medium, but inhibits 30% of the enzyme activity in cell extracts from cells grown in Fe-rich medium); Methylobacillus sp. [Seo 2007]
- H2O2 (SOD-2 and SOD-4 inhibited, SOD-3 not); Zea mays [Baum 1981]
- H2O2 (addition of 5 mM of hydrogen peroxide (H2O2) completely inhibits of the enzyme); Pisum sativum [Tuteja 2015]
- H2O2 (at 16 mM); Jatropha curcas [Chao 2013]
- H2O2 (complete inhibition; Cu,Zn-SOD); Aspergillus fumigatus [Holdom 2000]
- H2O2 (distinguishes Fe-SOD from Mn-SOD, since it inactivates only Fe-SOD); Saccharolobus solfataricus [Yamano 1999a]
- H2O2 (extracellular enzyme, rapidly); Homo sapiens [Marklund 1984]
- H2O2 (gradual inhibition by increasing concentration of H2O2, 36% inhibition at 2 mM, 81% at 16 mM); Jatropha curcas [Ou-Yang 2013]
- H2O2 (half-life of 22 min both in absence or presence of 2-mercaptoethanol); Pseudoalteromonas haloplanktis [Castellano 2006]
- H2O2 (inactivates the Fe-reconstituted SOD in a time-dependent manner, but not the Mn-reconstituted enzyme. The incubation time for 50% inactivation of the Fe-reconstituted enzyme in the presence of 0.24 mM H2O2 is 50 min); Aeropyrum pernix [Yamano 1999b]
- H2O2 (inactivation); Methanobrevibacter arboriphilus, Saccharolobus solfataricus [Brioukhanov 2006, Dello Russo 1997]
- H2O2 (inactivation kinetics of rSmSOD by hydrogen peroxide, overview); Streptococcus mutans [De Vendittis 2010]
- H2O2 (inactivation of FeSOD; inactivation of FeSOD; inactivation of FeSOD); Crypthecodinium cohnii [Dufernez 2008]
- H2O2 (inhibition at 10 mM, the Fe-SOD is less sensitive); Rhodothermus sp. [Wang 2008]
- H2O2 (inhibition at 5 mM); Coxiella burnetii [Brennan 2015]
- H2O2 (no inhibition: Fe-SOD); Methanothermobacter thermautotrophicus [Takao 1991]
- H2O2 (no inhibition: Fe-SOD; no inhibition: Mn-SOD); Sinorhizobium meliloti [Santos 1999]
- H2O2 (no inhibition: Mn-SOD); Virgibacillus halodenitrificans, Pisum sativum, Acholeplasma laidlawii, Geobacillus stearothermophilus, Spinacia oleracea, Porphyridium purpureum, Cereibacter sphaeroides, Chersonesometrus fulvipes, Candida albicans, Pseudomonas carboxydohydrogena, Nicotiana sp. [Denariaz 1990, Sevilla 1982, Reinards 1984, McAdam 1977b, Hayakawa 1985, Misra 1977, Lumsden 1976, Ramanaiah 1992, Lamarre 2001, An 1997, Carter 2000]
- H2O2 (partial sensitivity); Deinococcus radiophilus [Yun 2004]
- H2O2 (preincubation in 5 mM H2O2 for 30 min results in a loss of 91% activity); Pseudoalteromonas sp. ANT506 [Wang 2016b]
- H2O2 (strong inhibition); Avicennia marina, Stemona tuberosa [Zeinali 2017, Niyomploy 2014]
- Hg2+ (35% inhibition at 0.1 mM, complete inhibition at 5 mM); Stemona tuberosa [Niyomploy 2014]
- Hg2+ (inhibits by 35% at 10 mM); Thermus thermophilus [Liu 2011]
- Hg2+ (strong inhibition); Stemona tuberosa [Niyomploy 2013]
- HgCl2 (1 mM, inhibition of isozyme SODI); Triticum aestivum [Lai 2008]
- HS- (substrate analogue, formation of a green complex upon binding); Escherichia coli [Miller 2005]
- hydrogen peroxide; Panax ginseng, Burkholderia pseudomallei [Li 2010a, Cho 2012]
- hydrogen peroxide (up to 80% inhibition); Nicotiana tabacum [Sheng 2004]
- imidazole (1 mM, slight inhibition); Jatropha curcas [Chao 2013]
- imidazole (above 1.6 mM); Conticribra weissflogii [Ken 2005a]
- Iodine; Deinococcus radiophilus [Yun 2004]
- Iodine (completely inhibits the cell wall SOD, the inhibition is partly, up to 70%, reversed by 2-mercaptoethanol); Triticum aestivum [Asthir 2011]
- iodoacetamide (2 mM, 15% inhibition); Phanerodontia chrysosporium [Oeztuerk 1999]
- iodoacetamide (Cu,Zn-SOD); Gallus gallus [Ozturk-Urek 2001]
- iodoacetamide (Mn-SOD); Homo sapiens [Matsuda 1990]
- iodoacetic acid (23.5% inhibition at 1 mM); Kluyveromyces marxianus [Nedeva 2009]
- K+; Triticum aestivum [Asthir 2011]
- K+ (inhibits by 14% at 10 mM); Thermus thermophilus [Liu 2011]
- KCN; Cordyceps militaris, Clonorchis sinensis, Curcuma longa, Thermochaetoides thermophila, Spirometra erinaceieuropaei, Deschampsia antarctica, Amaranthus hypochondriacus, Caragana jubata [Wang 2005b, Li 2005b, Kochhar 2008, Zhang 2011, Li 2010b, Rojas-Contreras 2015, Montero-Moran 2015, Kumar 2016]
- KCN (2 mM, complete inhibition); Trichinella pseudospiralis [Wu 2006]
- KCN (3 mM, 65% loss of activity); Mesocricetus auratus [Akita 2007]
- KCN (30% inhibition at 2 mM); Kluyveromyces marxianus [Nedeva 2009]
- KCN (5 mM, 40% residual activity); Cordyceps militaris [Wang 2005a]
- KCN (complete inhibition at 0.16 mM, a specific inhibitor for CuZn-SODs); Pisum sativum [Tuteja 2015]
- KCN (complete inhibition at 5 mM); Sardinella aurita [Ben Khaled 2014]
- KCN (inhibition at 10 mM, the Fe-SOD is less sensitive); Rhodothermus sp. [Wang 2008]
- KCN (inhibits Cu,Zn-SOD); Bambusa oldhamii [Wu 2011]
- KCN (strong inhibition); Avicennia marina [Zeinali 2017]
- KCN (strongly inhibits the activity of the rOf-cCu/ZnSOD); Oplegnathus fasciatus [Umasuthan 2014]
- ketoconazole; Rattus norvegicus [Inarrea 2011]
- Mg2+; Rattus norvegicus [Inarrea 2011]
- Mg2+ (25% inhibition at 5 mM); Stemona tuberosa [Niyomploy 2014]
- Mg2+ (30% inhibition at 1 mM); Rhodotorula mucilaginosa [Kan 2017]
- Mg2+ (inhibitory at 1 mM); Geobacillus sp. [Zhu 2013]
- Mg2+ (inhibits at 1 mM); Geobacillus sp. EPT3 [Zhu 2014]
- Mg2+ (inhibits by 64% at 10 mM); Thermus thermophilus [Liu 2011]
- Mg2+ (strong inhibition); Stemona tuberosa [Niyomploy 2013]
- Mn(Me-Phimp)2(ClO4) (i.e. Mn(2-(1-(2-phenyl-2-(pyridine-2-yl)hydrazono)ethyl)phenol)chlorate, active as cofactor in superoxide dismutation reaction); Homo sapiens [Ghosh 2009]
- Mn(N-Phimp)2 (i.e. Mn-(2-((2-phenyl-2-(pyridin-2-yl)hydrazono)methyl)naphthalen-1-ol), active as cofactor in superoxide dismutation reaction); Homo sapiens [Ghosh 2009]
- Mn(N-Phimp)2(ClO4) (i.e. Mn(2-((2-phenyl-2-(pyridin-2-yl)hydrazono)methyl)naphthalen-1-ol)chlorate, active as cofactor in superoxide dismutation reaction); Homo sapiens [Ghosh 2009]
- Mn(Phimp)2 (i.e. Mn(2-((2-phenyl-2-(pyridin-2-yl)hydazono)methyl)phenol), active as cofactor in superoxide dismutation reaction); Homo sapiens [Ghosh 2009]
- Mn(Phimp)2(ClO4) (i.e. Mn(2-((2-phenyl-2-(pyridin-2-yl)hydazono)methyl)phenol)chlorate, active as cofactor in superoxide dismutation reaction); Homo sapiens [Ghosh 2009]
- Mn2+ (35% inhibition at 5 mM); Stemona tuberosa [Niyomploy 2014]
- Mn2+ (55% inhibition); Psidium guajava [Sivaprakasam 2004]
- Mn2+ (64% inhibition); Solanum lycopersicum [Kumar 2004]
- Mn2+ (strong inhibition); Stemona tuberosa [Niyomploy 2013]
- N-(3,5-dichlorobenzyl)-N-methyl-1-(5-oxo-2,5-dihydro-1H-pyrazol-3-yl)methanaminium chloride (EC50 value is 510 nM); Homo sapiens, Mus musculus [Zhang 2015]
- N-(3,5-dichlorobenzyl)-N-methyl-1-(5-oxo-2,5-dihydro-1H-pyrazol-3-yl)methanaminium citrate (EC50 value is 480 nM); Homo sapiens, Mus musculus [Zhang 2015]
- N-(3,5-dichlorobenzyl)-N-methyl-1-(5-oxo-2,5-dihydro-1H-pyrazol-3-yl)methanaminium dibasic phosphate (EC50 value is 480 nM); Homo sapiens, Mus musculus [Zhang 2015]
- N-(3,5-dichlorobenzyl)-N-methyl-1-(5-oxo-2,5-dihydro-1H-pyrazol-3-yl)methanaminium L-tartrate (EC50 value is 480 nM); Homo sapiens, Mus musculus [Zhang 2015]
- N-ethyl-5-phenylisoxazolium 3'-sulfonate (i.e. Woodwards reagent, Kat 50 mM); Triticum aestivum [Lai 2008]
- N3-; Bacteroides fragilis, Bacteroides thetaiotaomicron, Caulobacter vibrioides, Escherichia coli, Ginkgo biloba, Gordonia bronchialis, Halobacterium salinarum, Homo sapiens, Mycolicibacterium phlei, Nocardia asteroides, Paracoccus denitrificans, Photobacterium leiognathi, Pseudomonas putida, Thermoplasma acidophilum, Zea mays, Klebsiella aerogenes, Virgibacillus halodenitrificans, Solanum lycopersicum, Crithidia fasciculata, Leishmania tropica, Trypanosoma brucei, Trypanosoma cruzi, Aspergillus flavus, Aspergillus nidulans, Aspergillus niger, Aspergillus terreus, Megalodesulfovibrio gigas [Beyer 1991, Kim 1991, Denariaz 1990, Kwiatowski 1986, Kwiatowski 1985, Beaman 1983, Le Trant 1983, Holdom 1996, Dos Santos 2000, Miller 2005]
- N3- (Fe-SOD, slightly); Nuphar lutea, Drosophila melanogaster [Salin 1982, Lee 1981b]
- N3- (Mn-SOD); Pisum sativum, Porphyridium purpureum, Pseudomonas carboxydohydrogena [Sevilla 1982, Misra 1977, An 1997]
- N3- (Mn-SOD is inhibited by 50%, enzyme reconstituted by Fe3+ shows increased inhibition); Bacteroides fragilis [Gregory 1985]
- N3- (SOD-2 and SOD-4 inhibited, SOD-3 not inhibited); Zea mays [Baum 1981]
- N3- (binds to Fe3+, but has no effect on activity); Escherichia coli [Slykhouse 1976]
- N3- (extracellular enzyme); Homo sapiens [Marklund 1984]
- N3- (extracellular enzyme; Mn-SOD); Chersonesometrus fulvipes [Ramanaiah 1992]
- N3- (no inhibition, Fe-SOD); Methanothermobacter thermautotrophicus, Geobacillus stearothermophilus [Takao 1991, McAdam 1977b]
- N3- (no inhibition: Zn,Cu-SOD); Neurospora crassa [Henry 1980]
- Na+; Triticum aestivum [Asthir 2011]
- NaCl (60% activity remains at 2.5 M NaCl); Pseudoalteromonas sp. ANT506 [Wang 2016b]
- NaCl (activity of SaCSD1 decreases with the increase of salt concentration); Sonneratia alba [Yang 2015]
- NaCl (slight inhibition at 1 mM); Kluyveromyces marxianus [Nedeva 2009]
- NaN3; Saccharolobus solfataricus, Thermoascus aurantiacus, Thermochaetoides thermophila [Dello Russo 1997, Song 2009, Guo 2008]
- NaN3 (13.5 mM, inhibition); Methanobrevibacter arboriphilus [Brioukhanov 2006]
- NaN3 (50% inhibition at 6.9 mM in absence, at 9.0 mM in presence of 2-mercaptoethanol); Pseudoalteromonas haloplanktis [Castellano 2006]
- NaN3 (inactivates 15% and 24% of the SODs present in cell extracts prepared from cells grown in the Mn- and Fe-rich media, respectively); Methylobacillus sp. [Seo 2007]
- NaN3 (inhibition at 5 mM, the Fe-SOD is less sensitive); Rhodothermus sp. [Wang 2008]
- NaN3 (inhibits the enzyme mutants Y41F and H155Q, but not the wild-type enzyme); Saccharolobus solfataricus [Gogliettino 2004]
- NaN3 (low inhibition by sodium azide, 40% inhibition at 50 mM); Pisum sativum [Tuteja 2015]
- NaN3 (slight inhibition); Mycobacterium sp. [Nam 2011]
- Ni2+ (33.7% inhibition); Pseudoalteromonas sp. ANT506 [Wang 2016b]
- Ni2+ (inhibitory at 1 mM); Geobacillus sp. [Zhu 2013]
- Ni2+ (inhibits by 57% at 10 mM); Thermus thermophilus [Liu 2011]
- Ni2+ (inhibits slightly at 1 mM); Geobacillus sp. EPT3 [Zhu 2014]
- nitroprusside (Mn-SOD); Chersonesometrus fulvipes [Ramanaiah 1992]
- o-phenanthroline; Aspergillus flavus, Aspergillus nidulans, Aspergillus niger, Aspergillus terreus [Holdom 1996]
- o-phenanthroline (Mn-SOD); Chersonesometrus fulvipes [Ramanaiah 1992]
- o-phenanthroline (depending on assay method; Fe-SOD); Pseudomonas putida [Yamakura 1976]
- o-phenanthroline (slightly); Pisum sativum [Sevilla 1982]
- O2 (repressed expression); Photobacterium damselae subsp. piscicida [Barnes 1999]
- O2- (substrate inhibition for mutant C140S/Q143A); Homo sapiens [Chockalingam 2006]
- OH- (Cu,Zn-SOD, competitively); Bos taurus [Rigo 1975]
- Omeprazole; Rattus norvegicus [Inarrea 2011]
- p-hydroxymercuribenzoate (completely inhibited at 1 mM; Mn-SOD); Pisum sativum, Chersonesometrus fulvipes [Sevilla 1982, Ramanaiah 1992]
- para-diazobenzene sulfonic acid; Deinococcus radiophilus [Yun 2004]
- paraquat; Burkholderia pseudomallei [Cho 2012]
- Pectin (from avocado root or cell wall); Phytophthora cinnamomi [Guzman-Deara 2013]
- Penicillamine (copper-chelator, wild-type and mutant Cu,Zn-SOD); Homo sapiens [Kim 1998]
- perchlorate (competitive); Escherichia coli [Cass 1985]
- peroxynitrite (50% inhibition at 0.032 mM in absence, at 0.153 mM in presence of 2-mercaptoethanol); Pseudoalteromonas haloplanktis [Castellano 2006]
- peroxynitrite (almost complete inhibition via nitration of active-site residue Y34, no significant change in conformation upon nitration. Inhibition occurs either through a steric effect of 3-nitrotyrosine 34 that impedes substrate binding or through an electrostatic effect of the nitro group); Homo sapiens [Quint 2006]
- phenol; Sonneratia alba [Yang 2015]
- phenyl mercuric acetate (Cu,Zn-SOD); Homo sapiens [Briggs 1978]
- Phenylglyoxal (25% activity remaining after 3 h for native and recombinant wild-type and recombinant mutant H30A, complete inactivation of recombinant mutant K179R after 7 min); Saccharomyces cerevisiae [Borders 1998]
- phenylmethanesulfonyl fluoride (irreversible inactivation by attachment of a molecule phenylmethanesulfonyl fluoride to the active site Tyr41 reinforcing the heat stability of the enzyme, overview); Saccharolobus solfataricus [De Vendittis 2001]
- phenylmethylsulfonyl fluoride; Geobacillus sp. [Zhu 2013]
- phenylmethylsulfonyl fluoride (2 mM, 15% inhibition); Phanerodontia chrysosporium [Oeztuerk 1999]
- phosphate (100 mM, 50% inhibition); Phanerodontia chrysosporium [Oeztuerk 1999]
- PMSF; Rhodotorula mucilaginosa [Kan 2017]
- PMSF (irreversible inhibition by binding to active site Tyr41); Saccharolobus solfataricus [Gogliettino 2004]
- polygalacturonase (from avocado root or cell wall); Phytophthora cinnamomi [Guzman-Deara 2013]
- potassium cyanide (2 mM, complete inhibition); Metarhizium anisopliae [Tolfo Bittencourt 2004]
- potassium cyanide (up to 90% inhibition); Nicotiana tabacum [Sheng 2004]
- SDS; Kluyveromyces marxianus, Geobacillus sp., Sonneratia alba [Nedeva 2009, Zhu 2013, Yang 2015]
- SDS (0.5 mM, complete inhibition); Stemona tuberosa [Niyomploy 2013]
- SDS (1 mM, inhibition of isozyme SODI); Triticum aestivum [Lai 2008]
- SDS (19% inhibition at 0.1 mM, complete inhibition at 0.5 mM); Stemona tuberosa [Niyomploy 2014]
- SDS (70% inhibition); Rhodotorula mucilaginosa [Kan 2017]
- SDS (recombinant Cp-icCuZnSOD is active and retains more than 80% activity under treatment with 1-6% SDS. It retains 70% activity after treatment with 8% SDS but activity is rapidly lowered to 52% after treatment with 10% SDS); Cristaria plicata [Xu 2010]

References:
[Beyer 1991] Beyer, W.; Imlay, J.; Fridovich, I. SODs: varieties and distributions. X-ray crystallography of Mn-SODs and Fe-SODs (1991), Prog. Nucleic Acid Res. Mol. Biol., 40, 221-253.
[Cass 1985] Cass, A.E.G. Superoxide dismutases (1985), Top. Mol. Struct. Biol., 6, 121-156.
[Kim 1991] Kim, S.W.; Lee, S.O.; Lee, T.H. Purification and characterization of superoxide dismutase from Aerobacter aerogenes (1991), Agric. Biol. Chem., 55, 101-108.
[Denariaz 1990] Denariaz, G.; Payne, W.J.; LeGall, J. Characterization of the superoxide dismutase of the denitrifying bacterium, Bacillus halodenitrificans (1990), Biol. Met., 3, 14-18.
[Takao 1991] Takao, M.; Yasui, A.; Oikawa, A. Unique characteristics of superoxide dismutase of a strictly anaerobic archaebacterium Methanobacterium thermoautotrophicum (1991), J. Biol. Chem., 266, 14151-14154.
[Sevilla 1982] Sevilla, F.; Lopez-Gorge, J.; del Rio, L.A. Characterization of a manganese superoxide dismutase from the higher plant Pisum sativum (1982), Plant Physiol., 70, 1321-1326.
[Salin 1982] Salin, M.L.; Bridges, S.M. Isolation and characterization of an iron-containing superoxide dismutase from water lily, Nuphar luteum (1982), Plant Physiol., 69, 161-165.
[Reinards 1984] Reinards, R.; Altdorf, R.; Ohlenbusch, H.D. Purification and properties of a manganese-containing superoxide dismutase from Acholeplasma laidlawii (1984), Hoppe-Seyler's Z. Physiol. Chem., 365, 577-585.
[Kwiatowski 1986] Kwiatowski, J.; Kaniuga, Z. Isolation and characterization of cytosolic and chloroplast isoenzymes of Cu,Zn-superoxide dismutase from tomato leaves and their relationship to other Cu,Zn-superoxide dismutases (1986), Biochim. Biophys. Acta, 874, 99-115.
[Matsuda 1990] Matsuda, Y.; Hagashiyama, S.; Kijima, Y.; Suzuki, K.; Kawano, K.; Akiyama, M.; Kawata, S.; Tarui, S.; Deutsch, H.F.; Taniguchi, N. Human liver manganese superoxide dismutase. Purification and crystallization, subunit association and sulfhydryl reactivity (1990), Eur. J. Biochem., 194, 713-720.
[Rigo 1975] Rigo, A.; Viglino, P.; Rotilio, G. Kinetic study of o2-dismutation by bovine superoxide dismutase. Evidence for saturation of the catalytic sites by O-2 (1975), Biochem. Biophys. Res. Commun., 63, 1013-1018.
[McAdam 1977b] McAdam, M.E.; Lavelle, F.; Fox, R.A.; Fielden, E.M. A pulse-radiolysis study of the manganese-containing superoxide dismutase from Bacillus stearothermophilus (1977), Biochem. J., 165, 81-87.
[Briggs 1978] Briggs, R.G.; Fee, J.A. Further characterization of human erythrocyte superoxide dismutase (1978), Biochim. Biophys. Acta, 537, 86-99.
[Marklund 1984] Marklund, S.L. Properties of extracellular superoxide dismutase from human lung (1984), Biochem. J., 220, 269-272.
[Slykhouse 1976] Slykhouse, T.O.; Fee, J.A. Physical and chemical studies on bacterial superoxide dismutases. Purification and some anion binding properties of the iron-containing protein of Escherichia coli B (1976), J. Biol. Chem., 251, 5472-5477.
[Hayakawa 1985] Hayakawa, T.; Kanematsu, S.; Asada, K. Purification and characterization of thylakoid-bound Mn-superoxide dismutase in spinach chloroplasts (1985), Planta, 166, 111-116.
[Baum 1981] Baum, J.A.; Scandalios, J.G. Isolation and characterization of the cytosolic and mitochondrial superoxide dismutases of maize (1981), Arch. Biochem. Biophys., 206, 249-264.
[Henry 1980] Henry, L.E.A.; Cammack, R.; Schwitzguebel, J.P.; Palmer, J.M.; Hall, D.O. Intracellular localization, isolation and characterization of two distinct varieties of superoxide dismutase from Neurospora crassa (1980), Biochem. J., 187, 321-328.
[Misra 1977] Misra, H.P.; Fridovich, I. Purification and properties of superoxide dismutase from a red alga, Porphyridium cruentum (1977), J. Biol. Chem., 252, 6421-6423.
[Kwiatowski 1985] Kwiatowski, J.; Safianowska, A.; Kaniuga, Z. Isolation and characterization of an iron-containing superoxide dismutase from tomato leaves, Lycopersicon esculentum (1985), Eur. J. Biochem., 146, 459-466.
[Beaman 1983] Beaman, B.L.; Scates, S.M.; Moring, S.E.; Deem, R.; Misra, H.P. Purification and properties of a unique superoxide dismutase from Nocardia asteroides (1983), J. Biol. Chem., 258, 91-96.
[Le Trant 1983] Le Trant, N.; Meshnick, S.R.; Kitchener, K.; Eaton, J.W.; Cerami, A. Iron-containing superoxide dismutase from Crithidia fasciculata. Purification, characterization, and similarity to Leishmanial and trypanosomal enzymes (1983), J. Biol. Chem., 258, 125-130.
[Lee 1981b] Lee, Y.M.; Ayala, F.J.; Misra, H.P. Purification and properties of superoxide dismutase from Drosophila melanogaster (1981), J. Biol. Chem., 256, 8506-8509.
[Gregory 1985] Gregory, E.M. Characterization of the O2-induced manganese-containing superoxide dismutase from Bacteroides fragilis (1985), Arch. Biochem. Biophys., 238, 83-89.
[Lumsden 1976] Lumsden, J.; Cammack, R.; Hall, D.O. Purification and physicochemical properties of superoxide dismutase from two photosynthetic microorganisms (1976), Biochim. Biophys. Acta, 438, 380-392.
[Yamakura 1976] Yamakura, F. Purification, crystallization and properties of iron-containing superoxide dismutase from Pseudomonas ovalis (1976), Biochim. Biophys. Acta, 422, 280-294.
[Kirby 1981] Kirby, T.W.; Lancaster, J.R.; Fridovich, I. Isolation and characterization of the iron-containing superoxide dismutase of Methanobacterium bryantii (1981), Arch. Biochem. Biophys., 210, 140-148.
[Ramanaiah 1992] Ramanaiah, M.; Venkaiah, B. Characterization of superoxide dismutase from south indian scorpion venom (1992), Biochem. Int., 26, 113-123.
[Lamarre 2001] Lamarre, C.; LeMay, J.D.; Deslauriers, N.; Bourbonnais, Y. Candida albicans expresses an unusual cytoplasmic manganese-containing superoxide dismutase (SOD3 gene product) upon the entry and during the stationary phase (2001), J. Biol. Chem., 276, 43784-43791.
[Holdom 2000] Holdom, M.D.; Lechenne, B.; Hay, R.J.; Hamilton, A.J.; Monod, M. Production and characterization of recombinant Aspergillus fumigatus Cu,Zn superoxide dismutase and its recognition by immune human sera (2000), J. Clin. Microbiol., 38, 558-562.
[Barnes 1999] Barnes, A.C.; Balebona, M.C.; Horne, M.T.; Ellis, A.E. Superoxide dismutase and catalase in Photobacterium damselae subsp. piscicida and their roles in resistance to reactive oxygen species (1999), Microbiology, 145, 483-494.
[Kim 1998] Kim, S.M.; Eum, W.S.; Kang, J.H. Expression, purification, and characterization of a familial amyotrophic lateral sclerosis-associated D90A Cu,Zn-superoxide dismutase mutant (1998), Mol. Cells, 8, 478-482.
[Ozturk-Urek 2001] Ozturk-Urek, R.; Tarhan, L. Purification and characterization of superoxide dismutase from chicken liver (2001), Comp. Biochem. Physiol. B, 128, 205-212.
[An 1997] An, S.S.; Kim, Y.M. Purification and characterization of a manganese-containing superoxide dismutase from a carboxydobacterium, Pseudomonas carboxydohydrogena (1997), Mol. Cells, 7, 730-737.
[Holdom 1996] Holdom, M.D.; Hay, R.J.; Hamilton, A.J. The Cu,Zn superoxide dismutases of Aspergillus flavus, Aspergillus niger, Aspergillus nidulans, and Aspergillus terreus: purification and biochemical comparison with the Aspergillus fumigatus Cu,Zn superoxide dismutase (1996), Infect. Immun., 64, 3326-3332.
[Dos Santos 2000] Dos Santos, W.G.; Pacheco, I.; Liu, M.Y.; Teixeira, M.; Xavier, A.V.; LeGall, J. Purification and characterization of an iron superoxide dismutase and a catalase from the sulfate-reducing bacterium Desulfovibrio gigas (2000), J. Bacteriol., 182, 796-804.
[Santos 1999] Santos, R.; Bocquet, S.; Puppo, A.; Touati, D. Characterization of an atypical superoxide dismutase from Sinorhizobium meliloti (1999), J. Bacteriol., 181, 4509-4516.
[Borders 1998] Borders, C.L., Jr.; Bjerrum, M.J.; Schirmer, M.A.; Oliver, S.G. Characterization of recombinant Saccharomyces cerevisiae manganese-containing superoxide dismutase and its H30A and K170R mutants expressed in Escherichia coli (1998), Biochemistry, 37, 11323-11331.
[Carter 2000] Carter, C.; Thornburg, R.W. Tobacco nectarin I. Purification and characterization as a germin-like, manganese superoxide dismutase implicated in the defense of floral reproductive tissues (2000), J. Biol. Chem., 275, 36726-36733.
[Yun 2004] Yun, Y.S.; Lee, Y.N. Purification and some properties of superoxide dismutase from Deinococcus radiophilus, the UV-resistant bacterium (2004), Extremophiles, 8, 237-242.
[Ken 2005a] Ken, C.F.; Hsiung, T.M.; Huang, Z.X.; Juang, R.H.; Lin, C.T. Characterization of Fe/Mn-superoxide dismutase from diatom Thallassiosira weissflogii: cloning, expression, and property (2005), J. Agric. Food Chem., 53, 1470-1474.
[Kumar 2004] Kumar, S.; Dhillon, S.; Singh, D.; Singh, R. Partial purification and characterization of superoxide dismutase from tomato (Lycopersion esculentum) fruit (2004), J. Food Sci. Nutr., 9, 283-288.
[Sivaprakasam 2004] Sivaprakasam, G.; Singh, D.; Dhillon, S.; Malhotra, S.P.; Ahlawat, T.R.; Singh, R. Purification and characterization of superoxide dismutase from guava (Psidium guajava L.) (2004), Physiol. Mol. Biol. Plants, 10, 59-64.
[Sheng 2004] Sheng, L.; Zheng, X.; Tong, H.; Liu, S.; Du, J.; Liu, Q. Purification and characterization of cytosolic isoenzyme III of Cu,Zn-superoxide dismutase from tobacco leaves (2004), Plant Sci., 167, 1235-1241.
[Tolfo Bittencourt 2004] Tolfo Bittencourt, S.E.; Amaral de Castro, L.; Estrazulas Farias, S.; Nair Bao, S.; Schrank, A.; Henning Vainstein, M. Purification and ultrastructural localization of a copper-zinc superoxide dismutase (CuZnSOD) from the entomopathogenic and acaricide fungus Metarhizium anisopliae (2004), Res. Microbiol., 155, 681-687.
[Miller 2005] Miller, A.F.; Sorkin, D.L.; Padmakumar, K. Anion binding properties of reduced and oxidized iron-containing superoxide dismutase reveal no requirement for tyrosine 34 (2005), Biochemistry, 44, 5969-5981.
[Brioukhanov 2006] Brioukhanov, A.L.; Nesatyy, V.J.; Netrusov, A.I. Purification and characterization of Fe-containing superoxide dismutase from Methanobrevibacter arboriphilus strain AZ (2006), Biochemistry (Moscow), 71, 441-447.
[Castellano 2006] Castellano, I.; Di Maro, A.; Ruocco, M.R.; Chambery, A.; Parente, A.; Di Martino, M.T.; Parlato, G.; Masullo, M.; De Vendittis, E. Psychrophilic superoxide dismutase from Pseudoalteromonas haloplanktis: biochemical characterization and identification of a highly reactive cysteine residue (2006), Biochimie, 88, 1377-1389.
[Akita 2007] Akita, K.; Hanaya, T.; Arai, S.; Ohta, T.; Okamoto, I.; Fukuda, S. Purification, identification, characterization, and cDNA cloning of a high molecular weight extracellular superoxide dismutase of hamster that transiently increases in plasma during arousal from hibernation (2007), Comp. Biochem. Physiol. A, 46, 223-232.
[Wang 2005a] Wang, Z.; He, Z.; Li, S.; Yuan, Q. Purification and partial characterization of Cu,Zn containing superoxide dismutase from entomogenous fungal species Cordyceps militaris (2005), Enzyme Microb. Technol., 36, 862-869.
[Chockalingam 2006] Chockalingam, K.; Luba, J.; Nick, H.S.; Silverman, D.N.; Zhao, H. Engineering and characterization of human manganese superoxide dismutase mutants with high activity and low product inhibition (2006), FEBS J., 273, 4853-4861.
[Quint 2006] Quint, P.; Reutzel, R.; Mikulski, R.; McKenna, R.; Silverman, D.N. Crystal structure of nitrated human manganese superoxide dismutase: mechanism of inactivation (2006), Free Radic. Biol. Med., 40, 453-458.
[Wang 2005b] Wang, Z.; He, Z.; Shen, Q.; Gu, Y.; Li, S.; Yuan, Q. Purification and partial characterization of recombinant Cu, Zn containing superoxide dismutase of Cordyceps militaris in E.coli (2005), J. Chromatogr. B, 826, 114-121.
[Wu 2006] Wu, W.K.; Mak, C.H.; Ko, R.C. Cloning and characterization of the Cu/Zn superoxide dismutase of Trichinella pseudospiralis (2006), Parasitol. Res., 98, 281-287.
[Li 2005b] Li, A.H.; Kong, Y.; Cho, S.H.; Lee, H.W.; Na, B.K.; Pak, J.K.; Kim, T.S. Molecular cloning and characterization of the copper/zinc and manganese superoxide dismutase genes from the human parasite Clonorchis sinensis (2005), Parasitology, 130, 687-697.
[Gogliettino 2004] Gogliettino, M.A.; Tanfani, F.; Scire, A.; Ursby, T.; Adinolfi, B.S.; Cacciamani, T.; De Vendittis, E. The role of Tyr41 and His155 in the functional properties of superoxide dismutase from the archaeon Sulfolobus solfataricus (2004), Biochemistry, 43, 2199-2208.
[Dello Russo 1997] Dello Russo, A.; Rullo, R.; Nitti, G.; Masullo, M.; Bocchini, V. Iron superoxide dismutase from the archaeon Sulfolobus solfataricus: average hydrophobicity and amino acid weight are involved in the adaptation of proteins to extreme environments (1997), Biochim. Biophys. Acta, 1343, 23-30.
[De Vendittis 2001] De Vendittis, E.; Ursby, T.; Rullo, R.; Gogliettino, M.A.; Masullo, M.; Bocchini, V. Phenylmethanesulfonyl fluoride inactivates an archaeal superoxide dismutase by chemical modification of a specific tyrosine residue. Cloning, sequencing and expression of the gene coding for Sulfolobus solfataricus superoxide dismutase (2001), Eur. J. Biochem., 268, 1794-1801.
[Yamano 1999a] Yamano, S.; Maruyama, T. An azide-insensitive superoxide dismutase from a hyperthermophilic archaeon, Sulfolobus solfataricus (1999), J. Biochem., 125, 186-193.
[Lai 2008] Lai, L.S.; Chang, P.C.; Chang, C.T. Isolation and characterization of superoxide dismutase from wheat seedlings (2008), J. Agric. Food Chem., 56, 8121-8129.
[Wang 2008] Wang, X.; Yang, H.; Ruan, L.; Liu, X.; Li, F.; Xu, X. Cloning and characterization of a thermostable superoxide dismutase from the thermophilic bacterium Rhodothermus sp. XMH10 (2008), J. Ind. Microbiol. Biotechnol., 35, 133-139.
[Seo 2007] Seo, S.N.; Lee, J.H.; Kim, Y.M. Characterization of an iron- and manganese-containing superoxide dismutase from Methylobacillus sp. strain SK1 DSM 8269 (2007), Mol. Cells, 23, 370-378.
[Dufernez 2008] Dufernez, F.; Derelle, E.; Noel, C.; Sanciu, G.; Mantini, C.; Dive, D.; Soyer-Gobillard, M.O.; Capron, M.; Pierce, R.J.; Wintjens, R.; Guillebault, D.; Viscogliosi, E. Molecular characterization of iron-containing superoxide dismutases in the heterotrophic dinoflagellate Crypthecodinium cohnii (2008), Protist, 159, 223-238.
[Nedeva 2009] Nedeva, T.; Dolashka-Angelova, P.; Moshtanska, V.; Voelter, W.; Petrova, V.; Kujumdzieva, A. Purification and partial characterization of Cu/Zn superoxide dismutase from Kluyveromyces marxianus yeast (2009), J. Chromatogr. B, 877, 3529-3536.
[Ghosh 2009] Ghosh, K.; Tyagi, N.; Kumar, P.; Singh, U.P.; Goel, N. Stabilization of Mn(II) and Mn(III) in mononuclear complexes derived from tridentate ligands with N(2)O donors: Synthesis, crystal structure, superoxide dismutase activity and DNA interaction studies (2009), J. Inorg. Biochem., 104, 9-18.
[Song 2009] Song, N.N.; Zheng, Y.; E, S.J.; Li, D.C. Cloning, expression, and characterization of thermostable manganese superoxide dismutase from Thermoascus aurantiacus var. levisporus (2009), J. Microbiol., 47, 123-130.
[Guo 2008] Guo, F.X.; Shi-Jin, E.; Liu, S.A.; Chen, J.; Li, D.C. Purification and characterization of a thermostable MnSOD from the thermophilic fungus Chaetomium thermophilum (2008), Mycologia, 100, 375-380.
[Kochhar 2008] Kochhar, S.; Kochhar, V.K. Identification and characterization of a super-stable Cu-Zn SOD from leaves of turmeric (Curcuma longa L.) (2008), Planta, 228, 307-318.
[Li 2010a] Li, H.Y.; Zhao, Y.; Cao, Y.; Wang, W.N.; Zhao, D.Q. Purification and characterization of a superoxide dismutase from Panax ginseng (2010), Biomed. Chromatogr., 24, 1203-1207.
[Zhang 2011] Zhang, L.Q.; Guo, F.X.; Xian, H.Q.; Wang, X.J.; Li, A.N.; Li, D.C. Expression of a novel thermostable Cu, Zn-superoxide dismutase from Chaetomium thermophilum in Pichia pastoris and its antioxidant properties (2011), Biotechnol. Lett., 33, 1127-1132.
[Liu 2011] Liu, J.; Yin, M.; Zhu, H.; Lu, J.; Cui, Z. Purification and characterization of a hyperthermostable Mn-superoxide dismutase from Thermus thermophilus HB27 (2011), Extremophiles, 15, 221-226.
[Xu 2010] Xu, H.H.; Ma, H.; Hu, B.Q.; Lowrie, D.B.; Fan, X.Y.; Wen, C.G. Molecular cloning, identification and functional characterization of a novel intracellular Cu-Zn superoxide dismutase from the freshwater mussel Cristaria plicata (2010), Fish Shellfish Immunol., 29, 615-622.
[Inarrea 2011] Inarrea, P.; Casanova, A.; Alava, M.A.; Iturralde, M.; Cadenas, E. Melatonin and steroid hormones activate intermembrane Cu,Zn-superoxide dismutase by means of mitochondrial cytochrome P450 (2011), Free Radic. Biol. Med., 50, 1575-1581.
[De Vendittis 2010] De Vendittis, A.; Amato, M.; Mickniewicz, A.; Parlato, G.; De Angelis, A.; Castellano, I.; Rullo, R.; Riccitiello, F.; Rengo, S.; Masullo, M.; De Vendittis, E. Regulation of the properties of superoxide dismutase from the dental pathogenic microorganism Streptococcus mutans by iron- and manganese-bound co-factor (2010), Mol. Biosyst., 6, 1973-1982.
[Li 2010b] Li, A.H.; Na, B.K.; Ahn, S.K.; Cho, S.H.; Pak, J.H.; Park, Y.K.; Kim, T.S. Functional expression and characterization of a cytosolic copper/zinc-superoxide dismutase of Spirometra erinacei (2010), Parasitol. Res., 106, 627-635.
[Wu 2011] Wu, T.H.; Liao, M.H.; Kuo, W.Y.; Huang, C.H.; Hsieh, H.L.; Jinn, T.L. Characterization of copper/zinc and manganese superoxide dismutase in green bamboo (Bambusa oldhamii): Cloning, expression and regulation (2011), Plant Physiol. Biochem., 49, 195-200.
[Ou-Yang 2013] Ou-Yang, C.; Cai, F.; Gao, S.; Niu, B.; Wang, S.; Chen, F. Cloning, overexpression, purification, and characterization of a new iron superoxide dismutase from Jatropha curcas (2013), Biotechnol. Appl. Biochem., 59, 338-345.
[Asthir 2011] Asthir, B.; Koundal, A.; Bains, N.S. Kinetic properties of cell wall bound superoxide dismutase in leaves of wheat (Triticum aestivum L.) following stripe rust (Puccinia striiformis) infection (2011), Indian J. Biochem. Biophys., 48, 341-345.
[Yamano 1999b] Yamano, S.; Sako, Y.; Nomura, N.; Maruyama, T. A cambialistic SOD in a strictly aerobic hyperthermophilic archaeon, Aeropyrum pernix (1999), J. Biochem., 126, 218-225.
[Nam 2011] Nam, J.S.; Yoon, J.H.; Lee, H.I.; Kim, S.W.; Ro, Y.T. Molecular cloning, purification, and characterization of a superoxide dismutase from a fast-growing Mycobacterium sp. strain JC1 DSM 3803 (2011), J. Microbiol., 49, 399-406.
[Cho 2012] Cho, M.H.; Shin, Y.W.; Chun, J.H.; Hong, K.J.; Na, B.K.; Rhie, G.E.; Seong, B.L.; Yoo, C.K. Expression and characterization of an iron-containing superoxide dismutase from Burkholderia pseudomallei (2012), J. Microbiol., 50, 1029-1033.
[Niyomploy 2013] Niyomploy, P.; Boonsombat, R.; Karnchanatat, A.; Sangvanich, P. A superoxide dismutase purified from the roots from Stemona tuberosa (2013), Prep. Biochem. Biotechnol., 12, 663-679.
[Guzman-Deara 2013] Guzman-Deara, J.; Reyes-De la Cruz, H.; Beltran-Pena, E.M.; Castro-Mercado, E.; Garcia-Pineda, E. Identification and characterization of superoxide dismutase in Phytophthora cinnamomi (2013), Protoplasma, 250, 779-785.
[Zhu 2013] Zhu, Y.; Wang, G.; Ni, H.; Xiao, A.; Cai, H. Cloning and characterization of a new manganese superoxide dismutase from deep-sea thermophile Geobacillus sp. EPT3 (2013), World J. Microbiol. Biotechnol., 30, 1347-1357.
[Chao 2013] Chao, O.Y.; Gao, S.; Cai, F.; Chung, T.W.; Wang, S.H.; Chen, F. Cloning, expression, and purification of a Cu/Zn superoxide dismutase from Jatropha curcas (2013), Z. Naturforsch. C, 68, 60-69.
[Oeztuerk 1999] Oeztuerk, R.; Bozkaya, L.; Atav, E.; Saglam, N.; Tarhan, L. Purification and characterization of superoxide dismutase from Phanerochaete chrysosporium (1999), Enzyme Microb. Technol., 25, 392-399 .
[Rojas-Contreras 2015] Rojas-Contreras, J.A.; de la Rosa, A.P.; De Leon-Rodriguez, A. Expression and characterization of a recombinant psychrophilic Cu/Zn superoxide dismutase from Deschampsia antarctica E. Desv. [Poaceae] (2015), Appl. Biochem. Biotechnol., 175, 3287-3296 .
[Montero-Moran 2015] Montero-Moran, G.M.; Sampedro, J.G.; Saab-Rincon, G.; Cervantes-Gonzalez, M.A.; Huerta-Ocampo, J.A.; De Leon-Rodriguez, A.; Barba de la Rosa, A.P. Biochemical and molecular characterization of a novel Cu/Zn superoxide dismutase from Amaranthus hypochondriacus L. an intrinsically disordered protein (2015), Appl. Biochem. Biotechnol., 176, 2328-2345 .
[Ben Khaled 2014] Ben Khaled, H.; Ktari, N.; Siala, R.; Hmidet, N.; Bayoudh, A.; Nasri, M.; Ghorbel, S. A heat-stable Cu/Zn superoxide dismutase from the viscera of sardinelle (Sardinella aurita) purification and biochemical characterization (2014), Biologia (Poland), 69, 1770-1776 .
[Tuteja 2015] Tuteja, N.; Mishra, P.; Yadav, S.; Tajrishi, M.; Baral, S.; Sabat, S.C. Heterologous expression and biochemical characterization of a highly active and stable chloroplastic CuZn-superoxide dismutase from Pisum sativum (2015), BMC Biotechnol., 15, 3-3 .
[Brennan 2015] Brennan, R.E.; Kiss, K.; Baalman, R.; Samuel, J.E. Cloning, expression, and characterization of a Coxiella burnetii Cu/Zn superoxide dismutase (2015), BMC Microbiol., 15, 99 .
[Umasuthan 2014] Umasuthan, N.; Bathige, S.D.; Thulasitha, W.S.; Qiang, W.; Lim, B.S.; Lee, J. Characterization of rock bream (Oplegnathus fasciatus) cytosolic Cu/Zn superoxide dismutase in terms of molecular structure, genomic arrangement, stress-induced mRNA expression and antioxidant function (2014), Comp. Biochem. Physiol. B, 176, 18-33 .
[Zeinali 2017] Zeinali, F.; Homaei, A.; Kamrani, E. Identification and kinetic characterization of a novel superoxide dismutase from Avicennia marina an antioxidant enzyme with unique features (2017), Int. J. Biol. Macromol., 105, 1556-1562 .
[Yang 2015] Yang, E.; Yi, S.; Bai, F.; Niu, D.; Zhong, J.; Wu, Q.; Chen, S.; Zhou, R.; Wang, F. Cloning, characterization and expression pattern analysis of a cytosolic copper/zinc superoxide dismutase (SaCSD1) in a highly salt tolerant mangrove (Sonneratia alba) (2015), Int. J. Mol. Sci., 17, E4 .
[Wang 2016b] Wang, Q.F.; Wang, Y.F.; Hou, Y.H.; Shi, Y.L.; Han, H.; Miao, M.; Wu, Y.Y.; Liu, Y.P.; Yue, X.N.; Li, Y.J. Cloning, expression and biochemical characterization of recombinant superoxide dismutase from Antarctic psychrophilic bacterium Pseudoalteromonas sp. ANT506 (2016), J. Basic Microbiol., 56, 753-761 .
[Kan 2017] Kan, G.; Wen, H.; Wang, X.; Zhou, T.; Shi, C. Cloning and characterization of iron-superoxide dismutase in Antarctic yeast strain Rhodotorula mucilaginosa AN5 (2017), J. Basic Microbiol., 57, 680-690 .
[Zhang 2015] Zhang, Y.; Zhao, K.T.; Fox, S.G.; Kim, J.; Kirsch, D.R.; Ferrante, R.J.; Morimoto, R.I.; Silverman, R.B. Tertiary amine pyrazolones and their salts as inhibitors of mutant superoxide dismutase 1-dependent protein aggregation for the treatment of amyotrophic lateral sclerosis (2015), J. Med. Chem., 58, 5942-5949 .
[Niyomploy 2014] Niyomploy, P.; Boonsombat, R.; Karnchanatat, A.; Sangvanich, P. A superoxide dismutase purified from the roots from Stemona tuberosa (2014), Prep. Biochem. Biotechnol., 44, 663-679 .
[Kumar 2016] Kumar, A.; Sharma, M.; Bhardwaj, P.; Vats, S.; Singh, D.; Kumar, S. Copper, zinc superoxide dismutase from Caragana jubata a thermostable enzyme that functions under a broad pH and temperature window (2016), Process Biochem., 51, 1434-1444 .
[Zhu 2014] Zhu, Y.; Wang, G.; Ni, H.; Xiao, A.; Cai, H. Cloning and characterization of a new manganese superoxide dismutase from deep-sea thermophile Geobacillus sp. EPT3 (2014), World J. Microbiol. Biotechnol., 30, 1347-1357 .